diethyl maleate
Aedes aegypti, Comparative Toxicogenomics Database, MeSH C014476

Interactions in context:
- PARA protein affects the susceptibility to [diethyl maleate co-treated with DDT] (PMID 29064635)

Effects on cell and tissue processes:
- diethyl maleate results in increased response to insecticide, in Body Regions (PMID 28742096)
- [diethyl maleate results in increased response to insecticide] which results in increased susceptibility to Fenitrothion, in Body Regions (PMID 28742096)
- [diethyl maleate results in increased response to insecticide] which results in increased susceptibility to Permethrin, in Body Regions (PMID 28742096)
